# (6S)-6beta-hydroxy-1,4,5,6-tetrahydronicotinamide-adenine-dinucleotide hydro-lyase (ADP-hydrolysing; NADH-forming)
KEGG reaction R10267

Equation:
ADP + (6S)-6beta-Hydroxy-1,4,5,6-tetrahydronicotinamide-adenine dinucleotide <=> AMP + Orthophosphate + NADH

Compounds:
* NADH (C00004, C21H29N7O14P2)
* ADP (C00008, C10H15N5O10P2)
* Orthophosphate (C00009, H3PO4)
* AMP (C00020, C10H14N5O7P)
* (6S)-6beta-Hydroxy-1,4,5,6-tetrahydronicotinamide-adenine dinucleotide (C04856, C21H31N7O15P2)

Substrate-product pairs:
* ADP / AMP (RC00002)
* NADH / (6S)-6beta-Hydroxy-1,4,5,6-tetrahydronicotinamide-adenine dinucleotide (RC01058)

Enzymes:
* ADP-dependent NAD(P)H-hydrate dehydratase (EC 4.2.1.136)

Cross-references:
* RHEA: 32226
